Ortholog: dihydroneopterin aldolase / 2-amino-4-hydroxy-6-hydroxymethyldihydropteridine diphosphokinase
KEGG ortholog K13940
Symbol: sulD
EC: 4.1.2.25, 2.7.6.3

[Reactions catalysed]
ATP + 6-(Hydroxymethyl)-7,8-dihydropterin <=> AMP + 6-Hydroxymethyl-7,8-dihydropterin diphosphate (R03503)
7,8-Dihydroneopterin <=> Glycolaldehyde + 6-(Hydroxymethyl)-7,8-dihydropterin (R03504)

[Pathways]
Folate biosynthesis (map00790)
Metabolic pathways (map01100)
Biosynthesis of cofactors (map01240)

[Modules]
Tetrahydrofolate biosynthesis, GTP => THF (M00126)

[Functional classification]
Enzymes > 2. Transferases > 2.7  Transferring phosphorus-containing groups > 2.7.6  Diphosphotransferases > 2.7.6.3  2-amino-4-hydroxy-6-hydroxymethyldihydropteridine diphosphokinase
Enzymes > 4. Lyases > 4.1  Carbon-carbon lyases > 4.1.2  Aldehyde-lyases > 4.1.2.25  dihydroneopterin aldolase

[Cross-references]
COG: COG1539 COG0801
GO: 0004150 0003848

[References]
Garcon A et al. Crystal structure of the bifunctional dihydroneopterin aldolase/6-hydroxymethyl-7,8-dihydropterin pyrophosphokinase from Streptococcus pneumoniae. J Mol Biol 360:644-53 (2006) doi:10.1016/j.jmb.2006.05.038
